Relations of Homo sapiens NSMAF in Comparative Toxicogenomics Database, through Pathway Commons
This database curates links between chemicals and genes. Its gene-to-gene pairs are inferred by rule, often only because both genes are linked to the same chemical, so the cited papers may not show a direct effect.

NSMAF has its expression controlled by NOG [PMID 27188386]; PPARA [PMID 19710929].
NSMAF has its state changed by AQP7 [PMID 11972053, 32406909]; AQP9 [PMID 11972053, 19341753, 32406909]; AS3MT [PMID 28537708, 32406909]; CTSL [PMID 23968587, 32406909]; GSTO1 [PMID 16930657, 32406909]; PNP [PMID 12928150, 19248796, 32406909]; SLCO1B1 [PMID 16479312, 32406909].
NSMAF is affected by (+)-catechin [PMID 24763279]; 17beta-hydroxy-5alpha-androstan-3-one [PMID 29581250]; 2,3,7,8-tetrachlorodibenzodioxine [PMID 23152189]; 2-palmitoylglycerol [PMID 37199045]; Selenium [PMID 19244175]; acrylamide [PMID 32763439]; aristolochic acid A [PMID 33212167]; arsenite(3-) [PMID 32406909]; atrazine [PMID 22378314]; benzene [PMID 19162166]; benzo[a]pyrene [PMID 20106945, 21632981]; bisphenol A [PMID 31601247]; cyclosporin A [PMID 20106945]; diuron [PMID 35967413]; dorsomorphin [PMID 27188386]; doxorubicin [PMID 29803840]; entinostat [PMID 27188386]; fulvestrant [PMID 31601247]; irinotecan [PMID 20185912]; panobinostat [PMID 26733615]; perfluorononanoic acid [PMID 32588087]; pirinixic acid [PMID 19710929]; propionic acid [PMID 31526819]; sunitinib [PMID 31533062]; temozolomide [PMID 31758290].
NSMAF is affected by tert-butyl hydroperoxide [PMID 15336504]; trichostatin A [PMID 24935251, 28542535]; valproic acid [PMID 21427059, 23179753, 24935251, 25979313, 26272509, 27188386 and 2 more]; vorinostat [PMID 27188386]; zinc sulfate [PMID 16330358].
NSMAF is in a complex with G3BP1.